Possible Homo sapiens genes, matched automatically to the figure's text: CFTR, HSF1, BAG3, BECN1

Caption: Regulation of ΔF508 CFTR stability by inhibitors to the PI3K/Akt/mTOR pathway. (a) The ΔF508 variant of CFTR is characterized by ER accumulation, misfolding and an inability to traffic correctly to the plasma membrane where it functions as a chloride channel. It is believed that ΔF508 CFTR is retained in the ER in a Hsp70/90-containing chaperone trap influenced by the stress response sensor Heat Shock Factor (HSF1). Degradation of CFTR by the ERAD machinery is favoured but when CFTR that cannot be degraded by the proteasome machinery, (proteasome overload), CFTR can be stocked in the cytoplasm in the form of aggresomes. Our results indicate that mTORC1/2 signalling is upregulated in ΔF508 CFBE cells which have a defective autophagy pathway. Defective autophagy has been connected to reduced aggresome clearance. We observed CFTR localisation within aggresomes in ΔF508 CFBE41o- cells under conditions of proteasome inhibition. (b) In the presence of inhibitors to the PI3K/AKT/mTOR (eg MK-2206) we observed a decrease in mTORC1/2 activation and a corresponding increase in autophagic activity. We detected an increase in CFTR stability/trafficking upon therapeutic intervention of this pathway. We also revealed that HSF1 and BAG3 expression (which is stimulated by HSF1) are potentially regulated by PI3K/AKT/mTOR inhibitors. These data suggest that selective PI3K/Akt/mTOR inhibitors, such as MK-2206, may improve CFTR stability by both restoring autophagy through inhibition of mTOR and through the HSF1/BAG3 axis which, in turn, can regulate autophagy and ΔF508 CFTR aggregates. This figure was produced, in part, by using Servier Medical Art, (www.servier.com/Powerpoint-image-bank).
Paper: Targeting the PI3K/Akt/mTOR signalling pathway in Cystic Fibrosis. R. Reilly, et al. Sci Rep. 2017;7:7642. PMC5550428, Figure 6
Pathway figure: Regulation of ΔF508 CFTR stability by inhibitors to the PI3K/Akt/mTOR pathway
